Tyrosine, Tryptophan, and Phenylalanine Metabolism in Escherichia coli DH1
Subsystem of iECDH1ME8569_1439, a genome-scale metabolic model of Escherichia coli DH1. It holds 23 reactions and 24 genes.
The model file names no subsystems; reactions are grouped by the subsystem or pathway that their identifiers have in BiGG, VMH, KEGG or MetaCyc, so a group may be only a fragment of its pathway.

- D-Erythrose 4-phosphate + H2O + Phosphoenolpyruvate => 2-Dehydro-3-deoxy-D-arabino-heptonate 7-phosphate + Phosphate in the cytosol. 3-deoxy-D-arabino-heptulosonate 7-phosphate synthetase (EC 2.5.1.54), encoded by aroF [ECDH1ME8569_2522] or aroG [ECDH1ME8569_0707] or aroH [ECDH1ME8569_1648].
- 2-Dehydro-3-deoxy-D-arabino-heptonate 7-phosphate => 3-Dehydroquinate + Phosphate in the cytosol. 3-dehydroquinate synthase (EC 4.2.3.4), encoded by aroB [ECDH1ME8569_3268].
- 3-Dehydroquinate => 3-Dehydroshikimate + H2O in the cytosol. 3-dehydroquinate dehydratase, irreversible (EC 4.2.1.10), encoded by aroD [ECDH1ME8569_1637].
- 3-Dehydroshikimate + H+ + NADPH <=> NADP+ + Shikimate in the cytosol. Shikimate dehydrogenase (EC 1.1.1.25, 1.1.1.282), encoded by ydiB [ECDH1ME8569_1636] or aroE [ECDH1ME8569_3160].
- ATP + Shikimate => ADP + H+ + Shikimate 5-phosphate in the cytosol. Shikimate kinase (EC 2.7.1.71), encoded by aroK [ECDH1ME8569_3269] or aroL [ECDH1ME8569_0374].
- Phosphoenolpyruvate + Shikimate 5-phosphate <=> 5-O-(1-Carboxyvinyl)-3-phosphoshikimate + Phosphate in the cytosol. 3-phosphoshikimate 1-carboxyvinyltransferase (EC 2.5.1.19), encoded by aroA [ECDH1ME8569_0859].
- 5-O-(1-Carboxyvinyl)-3-phosphoshikimate => Chorismate + Phosphate in the cytosol. Chorismate synthase (EC 4.2.3.5), encoded by aroC [ECDH1ME8569_2267].
- Chorismate + L-Glutamine => Anthranilate + L-Glutamate + H+ + Pyruvate in the cytosol. Anthranilate synthase (EC 4.1.3.27), encoded by trpD [ECDH1ME8569_1203] and trpE [ECDH1ME8569_1204].
- Acetyl-CoA + Anthranilate => N-Acetylanthranilate + CoA in the cytosol. Acetyl-CoA:anthranilate acetyltransferase, encoded by nhoA [ECDH1ME8569_1406].
- Anthranilate + 5-Phospho-alpha-D-ribose 1-diphosphate => Diphosphate + N-(5-Phospho-D-ribosyl)anthranilate in the cytosol. Anthranilate phosphoribosyltransferase (EC 2.4.2.18), encoded by trpD [ECDH1ME8569_1203].
- N-(5-Phospho-D-ribosyl)anthranilate => 1-(2-Carboxyphenylamino)-1-deoxy-D-ribulose 5-phosphate in the cytosol. Phosphoribosylanthranilate isomerase (irreversible) (EC 5.3.1.24), encoded by trpC [ECDH1ME8569_1202].
- 1-(2-Carboxyphenylamino)-1-deoxy-D-ribulose 5-phosphate + H+ => C'-(3-Indolyl)-glycerol 3-phosphate + CO2 + H2O in the cytosol. Indole-3-glycerol-phosphate synthase (EC 4.1.1.48), encoded by trpC [ECDH1ME8569_1202].
- C'-(3-Indolyl)-glycerol 3-phosphate + L-Serine => Glyceraldehyde 3-phosphate + H2O + L-Tryptophan in the cytosol. Tryptophan synthase (indoleglycerol phosphate) (EC 4.2.1.20), encoded by trpA [ECDH1ME8569_1200] and trpB [ECDH1ME8569_1201].
- H2O + L-Tryptophan <=> Indole + Ammonium + Pyruvate in the cytosol. Tryptophanase (L-tryptophan) (EC 4.1.99.1), encoded by tnaA [ECDH1ME8569_3596].
- Indole + L-Serine => H2O + L-Tryptophan in the cytosol. Tryptophan synthase (indole) (EC 4.2.1.122, 4.2.1.20), encoded by trpA [ECDH1ME8569_1200] and trpB [ECDH1ME8569_1201].
- C'-(3-Indolyl)-glycerol 3-phosphate => Glyceraldehyde 3-phosphate + Indole in the cytosol. Tryptophan synthase (indoleglycerol phosphate) (EC 4.1.2.8, 4.2.1.20), encoded by trpA [ECDH1ME8569_1200] and trpB [ECDH1ME8569_1201].
- 2-Oxoglutarate + L-Phenylalanine <=> L-Glutamate + Phenylpyruvate in the cytosol. Phenylalanine transaminase (EC 2.6.1.57, 2.6.1.5, 2.6.1.9, 2.6.1.1), encoded by tyrB [ECDH1ME8569_3911] or aspC [ECDH1ME8569_0879] or ilvE [ECDH1ME8569_3651].
- 2-Oxoglutarate + L-Tyrosine <=> 3-(4-Hydroxyphenyl)pyruvate + L-Glutamate in the cytosol. Tyrosine transaminase (EC 2.6.1.57, 2.6.1.5, 2.6.1.9, 2.6.1.1), encoded by tyrB [ECDH1ME8569_3911] or aspC [ECDH1ME8569_0879].
- Chorismate => Prephenate in the cytosol. Chorismate mutase (EC 5.4.99.5), encoded by pheA [ECDH1ME8569_2520] or tyrA [ECDH1ME8569_2521].
- NAD+ + Prephenate => 3-(4-Hydroxyphenyl)pyruvate + CO2 + NADH in the cytosol. Prephenate dehydrogenase (EC 1.3.1.12), encoded by tyrA [ECDH1ME8569_2521].
- H+ + Prephenate => CO2 + H2O + Phenylpyruvate in the cytosol. Prephenate dehydratase (EC 4.2.1.91, 4.2.1.51), encoded by pheA [ECDH1ME8569_2520].
- NAD+ + Quinate <=> 3-Dehydroquinate + 2 H+ + NADH in the cytosol. Quinate dehydrogenase (EC 1.1.1.24, 1.1.1.282), encoded by ydiB [ECDH1ME8569_1636].
- H2O + Phosphotyrosine => Phosphate + L-Tyrosine in the periplasm. Phospho-L-tyrosine phosphatase (periplasmic), encoded by aphA [ECDH1ME8569_3913].